MNXR179313: CITSYN-RXN

Reaction: acetyl-CoA + oxaloacetate = citrate + CoA
Not balanced or not checked.
EC numbers: 2.3.3.1 (citrate (Si)-synthase)

The same reaction in each source database:
- ModelSEED rxn30631 (CITSYN-RXN; Citrate Synthase; reac_236): Acetyl-CoA + Oxaloacetate = CoA + Citrate
- ModelSEED rxn33853 (Citrate Synthase; CITSYN-RXN; JM_Cre_43): Acetyl-CoA + Oxaloacetate = CoA + Citrate
